Hydrogen sulfide biosynthesis in Vibrio atlanticus (strain LGP32) (Vibrio splendidus (strain Mel32))

Class: Sulfur metabolism

Sub-pathway: sulfite from sulfate
Step 1 of 3: Sulfate adenylyltransferase subunit 2, gene cysD (VS_2789), UniProt B7VKY3, EC 2.7.7.4
  sulfate + ATP + H(+) = adenosine 5'-phosphosulfate + diphosphate [RHEA:18133]
  Function: With CysN forms the ATP sulfurylase (ATPS) that catalyzes the adenylation of sulfate producing adenosine 5'-phosphosulfate (APS) and diphosphate, the first enzymatic step in sulfur assimilation pathway. APS synthesis involves the formation of a high-energy phosphoric-sulfuric acid anhydride bond driven by GTP hydrolysis by CysN coupled to ATP hydrolysis by CysD.
  Evidence for the pathway: by sequence model
Step 1 of 3: Sulfate adenylyltransferase subunit 1, gene cysN (VS_2788), UniProt B7VKY2, EC 2.7.7.4
  sulfate + ATP + H(+) = adenosine 5'-phosphosulfate + diphosphate [RHEA:18133]
  Evidence for the pathway: by sequence model
Step 3 of 3: Phosphoadenosine 5'-phosphosulfate reductase, gene cysH (VS_0301), UniProt B7VI86, EC 1.8.4.8
  [thioredoxin]-disulfide + sulfite + adenosine 3',5'-bisphosphate + 2 H(+) = [thioredoxin]-dithiol + 3'-phosphoadenylyl sulfate [RHEA:11724]
  Location: Cytoplasm
  Evidence for the pathway: by sequence model

Sub-pathway: hydrogen sulfide from sulfite (NADPH route)
Step 1 of 1: Sulfite reductase [NADPH] hemoprotein beta-component, gene cysI (VS_0300), UniProt B7VI85, EC 1.8.1.2
  hydrogen sulfide + 3 NADP(+) + 3 H2O = sulfite + 3 NADPH + 4 H(+) [RHEA:13801]
  Cofactors: siroheme, [4Fe-4S] cluster
  Evidence for the pathway: by sequence model
